Curated chemical-gene interactions, Comparative Toxicogenomics Database
Organism: Homo sapiens

The compound results in increased activity of protein:
- CFTR (PMID 12714375)
- HSF1 (PMID 34170685)
- NR1H4 (PMID 22414727)

The compound results in decreased expression of mRNA:
- ACE2 (PMID 32808185)
- HAMP (PMID 25633564)

The compound results in increased expression of mRNA:
- TMPRSS2 (PMID 32808185)

Interactions in context:
- the compound promotes the reaction [CFTR protein affects the secretion of Chlorides] (PMID 12714375)
- the compound inhibits the reaction [Tetrachlorodibenzodioxin results in increased activity of CYP1A1 protein] (PMID 18493746)
- the compound inhibits the reaction [Tetrachlorodibenzodioxin results in increased activity of CYP1A2 protein] (PMID 18493746)
- the compound inhibits the reaction [PDE7A protein results in increased hydrolysis of Cyclic AMP] (PMID 10618442)
- the compound inhibits the reaction [SLC22A3 protein results in increased uptake of 1-Methyl-4-phenylpyridinium] (PMID 12411423)

Effects on cell and tissue processes:
- the compound results in increased cell death, in Saphenous Vein, Endothelial Cells, Cells, Cultured (PMID 9131289)
- the compound results in decreased cell population proliferation, in Skin, Epithelial Cells, Cells, Cultured (PMID 7271315)
- the compound results in increased positive regulation of cell death, in Hepatocytes, Cell Line, Tumor (PMID 25633564)
- the compound results in decreased regulation of blood pressure, in Cardiovascular System (PMID 1856416)
- the compound results in increased regulation of heart rate, in Heart (PMID 1856416)
- [the compound co-treated with Lidocaine] inhibits the reaction [Phenylephrine results in increased vasoconstriction], in Radial Artery (PMID 14666031)
- the compound inhibits the reaction [Phenylephrine results in increased vasoconstriction], in Radial Artery (PMID 14688690)
- the compound inhibits the reaction [Potassium results in increased vasoconstriction], in Radial Artery (PMID 14688690)
- the compound results in increased vasoconstriction, in Coronary Vessels (PMID 7518687)
- the compound inhibits the reaction [Acetylcholine results in increased vasodilation], in Mammary Arteries (PMID 9131289)
- the compound inhibits the reaction [Calcimycin results in increased vasodilation], in Mammary Arteries (PMID 9131289)
- the compound results in decreased vasodilation, in Mammary Arteries (PMID 9131289)
- the compound results in increased vasodilation, in Coronary Vessels (PMID 7518687)

Compound: Papaverine (MeSH D010208)
